Zur regulon
Nostoc sp. PCC 7120, RegPrecise 3

Biological process: Zinc homeostasis
Effector: Zinc ion, (Zn2+)
Regulator family: FUR
Regulator locus tag: all2473
Regulog: Zur - Cyanobacteria
Regulator type: Transcription factor
Regulation mode: repressor
Size: 22 genes in 8 operons
Method: comparative genomics reconstruction; positions are relative to the first gene's start codon

Regulated operons:
Operon thrS2-yciC-folE2
  Site: ATGATAACGATTCTCATTATTTA at -28 (score 5.9)
  thrS2 (all4723): Threonyl-tRNA synthetase (EC 6.1.1.3)
  yciC (all4722): Putative zinc chaperone, COG0523 family
  folE2 (all4721): GTP cyclohydrolase I (EC 3.5.4.16)
Operon hemB2-PF07992
  Site: ATGATAATGGTTATCAATCTTGT at -31 (score 5.7)
  hemB2 (all4725): Porphobilinogen synthase (EC 4.2.1.24)
  PF07992 (all4724): Predicted FAD-dependent oxidoreductase, PF07992 family
Operon yciC2-COG2319
  Site: GTGATAATGATTATCCGTATGGT at -44 (score 5)
  yciC2 (all1751): Putative zinc chaperone, COG0523 family
  COG2319 (all1750): WD-40 repeat-containing protein, COG2319 family
Operon znuA-znuB-znuC
  Sites: ATGAGAATGAGAATTATTATAAT at -110 (score 6.2); TGTACAATAAGTATCATTGTCAA at -80 (score 5)
  znuA (all0833): Zinc ABC transporter, substrate-binding protein
  znuB (all0832): Zinc ABC transporter, ATP-binding protein
  znuC (all0830): Zinc ABC transporter, permease protein
Operon alr1197-alr1198-alr1199
  Sites: AACTGCATGAAAATGATTATCAT at -29 (score 4.4); ATGAAAATGATTATCATTTAAAA at -23 (score 6.1)
  alr1197: Putative metallochaperone, similar to COG0523 family
  alr1198: Metallophosphoesterase, COG0622 family
  alr1199: Metal-dependent phosphatase
Operon alr3242-alr3243
  Sites: GTAAACATGATAATCATTATCAA at -266 (score 5.6); ATGATAATCATTATCAAAAAATG at -260 (score 4.3)
  alr3242: Zinc-regulated TonB-dependent outer mambrane receptor
  alr3243: ABC transporter, periplasmic binding protein, COG0614 family
Operon omp-omp-alr4030-alr4031-alr4032-alr4033
  Site: GTGATAATAATAATCATTATCTA at -122 (score 5.9)
  omp (alr4028): Zinc-regulated TonB-dependent outer mambrane receptor
  omp (alr4029): Zinc-regulated TonB-dependent outer mambrane receptor
  alr4030: Putative ferredoxin, COG3411 family
  alr4031: ABC transporter, periplasmic binding protein, COG0614 family
  alr4032: ABC transporter, permease protein
  alr4033: ABC transporter, ATP-binding protein
Operon all3515
  Site: CTGATTATGATAATCATTATCGG at -52 (score 5.4)
  all3515: Putative outer membrane protein
